L-histidine biosynthesis in Metallosphaera sedula (strain ATCC 51363 / DSM 5348 / JCM 9185 / NBRC 15509 / TH2)

Class: Amino-acid biosynthesis

Sub-pathway: L-histidine from 5-phospho-alpha-D-ribose 1-diphosphate
Step 1 of 9: ATP phosphoribosyltransferase, gene hisG (Msed_1943), UniProt A4YI31, EC 2.4.2.17
  1-(5-phospho-beta-D-ribosyl)-ATP + diphosphate = 5-phospho-alpha-D-ribose 1-diphosphate + ATP [RHEA:18473]
  Cofactors: Mg(2+)
  Regulation: Feedback inhibited by histidine.
  Location: Cytoplasm
  Evidence for the pathway: by sequence model
Step 2 of 9: Phosphoribosyl-ATP pyrophosphatase, gene hisE (Msed_1948), UniProt A4YI36, EC 3.6.1.31
  1-(5-phospho-beta-D-ribosyl)-ATP + H2O = 1-(5-phospho-beta-D-ribosyl)-5'-AMP + diphosphate + H(+) [RHEA:22828]
  Location: Cytoplasm
  Evidence for the pathway: by sequence model
Step 5 of 9: Imidazole glycerol phosphate synthase subunit HisF, gene hisF (Msed_1946), UniProt A4YI34, EC 4.3.2.10
  5-[(5-phospho-1-deoxy-D-ribulos-1-ylimino)methylamino]-1-(5-phospho-beta-D-ribosyl)imidazole-4-carboxamide + L-glutamine = D-erythro-1-(imidazol-4-yl)glycerol 3-phosphate + 5-amino-1-(5-phospho-beta-D-ribosyl)imidazole-4-carboxamide + L-glutamate + H(+) [RHEA:24793]
  Location: Cytoplasm
  Function: IGPS catalyzes the conversion of PRFAR and glutamine to IGP, AICAR and glutamate. The HisF subunit catalyzes the cyclization activity that produces IGP and AICAR from PRFAR using the ammonia provided by the HisH subunit.
  Evidence for the pathway: by sequence model
Step 6 of 9: Imidazoleglycerol-phosphate dehydratase, gene hisB (Msed_1945), UniProt A4YI33, EC 4.2.1.19
  D-erythro-1-(imidazol-4-yl)glycerol 3-phosphate = 3-(imidazol-4-yl)-2-oxopropyl phosphate + H2O [RHEA:11040]
  Location: Cytoplasm
  Evidence for the pathway: by sequence model
